Gentamicin
KEGG drug group DG00401

## Class
Antibacterial
DG01447  Aminoglycoside antibiotic

## Members
D08013  Gentamicin (BAN)
D01063  Gentamicin sulfate (JP18/USP)  <JP/US>

## Comment
ATC code: D06AX07 J01GB03 S01AA11 S02AA14 S03AA06
